Bordbar2011_TissueSpecific-Hepatocyte_MetabolicNetwork (BioModels MODEL1111070001): Arginine and Proline Metabolism
Organism: Homo sapiens
3 reactions and 5 genes.

1. adenosylmethionine decarboxylase (ADMDCi)
   S-Adenosyl-L-methionine + H+ => S-Adenosylmethioninamine + CO2  (cytoplasm)
   Genes: NM_001634.4 or NM_001033059.1

2. ornithine transaminase, mitochondrial (ORNTAm)
   2-Oxoglutarate + L-Ornithine <=> L-Glutamate + L-Glutamate 5-semialdehyde  (mitochondrion)
   Genes: NM_000274.1

3. 1-pyrroline-5-carboxylate dehydrogenase, mitochondrial (P5CDm), EC 1.2.1.88, 1.5.1.12
   1-Pyrroline-5-carboxylate + 2 H2O + NAD+ => L-Glutamate + H+ + NADH  (mitochondrion)
   Genes: NM_170726.1 or NM_003748.2